Pathway: phosphatidylethanolamine biosynthesis
Organism: Clostridium pasteurianum

Class: Phospholipid metabolism

Sub-pathway: phosphatidylethanolamine from CDP-diacylglycerol
Step 2 of 2: Phosphatidylserine decarboxylase proenzyme, gene psd, UniProt Q46192, EC 4.1.1.65
  a 1,2-diacyl-sn-glycero-3-phospho-L-serine + H(+) = a 1,2-diacyl-sn-glycero-3-phosphoethanolamine + CO2 [RHEA:20828]
  Cofactors: pyruvate
  Location: Cell membrane; Peripheral membrane protein
  Evidence for the pathway: by similarity
